Organism: Homo sapiens

Subunits
Serine/threonine-protein kinase ATR (ATR, UniProt Q13535), EC 2.7.11.1. Serine/threonine protein kinase which activates checkpoint signaling upon genotoxic stresses such as ionizing radiation (IR), ultraviolet light (UV), or DNA replication stalling, thereby acting as a DNA damage sensor. Recognizes the substrate consensus sequence [ST]-Q. Phosphorylates BRCA1, CHEK1, MCM2, RAD17, RPA2, SMC1 and TP53/p53, which collectively inhibit DNA replication and mitosis and promote DNA repair, recombination and apoptosis. Phosphorylates 'Ser-139' of histone variant H2AX/H2AFX at sites of DNA damage, thereby regulating DNA damage response mechanism. Required for FANCD2 ubiquitination. Critical for maintenance of fragile site stability and efficient regulation of centrosome duplication
ATR-interacting protein (ATRIP, UniProt Q8WXE1). Required for checkpoint signaling after DNA damage. Required for ATR expression, possibly by stabilizing the protein.

Enzyme or complex: ATR-ATRIP complex